Data on one enzyme class from the literature (BRENDA)
Natural substrates and products in Cupriavidus sp. GP1: 2,4,6-trichlorophenol + FADH2 + O2 -> 2,6-dichloro-1,4-benzoquinone + Cl- + FAD + H2O [Wieser 1997]; 2,6-dichlorohydroquinone + FADH2 + O2 -> 2-chloro-6-hydroxy-1,4-benzoquinone + Cl- + FAD + H2O [Wieser 1997]
Substrates and products in Cupriavidus sp. GP1: 2,3,4,5-tetrachlorophenol + FADH2 + O2 -> ? (33% activity compared to 2,4,6-trichlorophenol) [Wieser 1997]; 2,3,4,6-tetrachlorophenol + FADH2 + O2 -> ? (67% activity compared to 2,4,6-trichlorophenol) [Wieser 1997]; 2,4,5-trichlorophenol + FADH2 + O2 -> ? (33% activity compared to 2,4,6-trichlorophenol) [Wieser 1997]; 2,4,6-tribromophenol + FADH2 + O2 -> ? (57% activity compared to 2,4,6-trichlorophenol) [Wieser 1997]; 2,4,6-trichlorophenol + FADH2 + O2 -> 2,6-dichloro-1,4-benzoquinone + Cl- + FAD + H2O (highest conversion rate) [Wieser 1997]; 2,4,6-triiodophenol + FADH2 + O2 -> ? (50% activity compared to 2,4,6-trichlorophenol) [Wieser 1997]; 2,4-dichlorophenol + FADH2 + O2 -> ? (80% activity compared to 2,4,6-trichlorophenol) [Wieser 1997]; 2,6-dichlorophenol + FADH2 + O2 -> 2,6-dichlorohydroquinone + FAD + H2O (9% activity compared to 2,4,6-trichlorophenol) [Wieser 1997]; 2,6-dichlorophenol + FADH2 + O2 -> ? (67% activity compared to 2,4,6-trichlorophenol) [Wieser 1997]; 2-chlorophenol + FADH2 + O2 -> ? (25% activity compared to 2,4,6-trichlorophenol) [Wieser 1997]; 3,4,5-trichlorophenol + FADH2 + O2 -> ? (25% activity compared to 2,4,6-trichlorophenol) [Wieser 1997]; 3,4-dichlorophenol + FADH2 + O2 -> ? (50% activity compared to 2,4,6-trichlorophenol) [Wieser 1997]; 4-chlorophenol + FADH2 + O2 -> ? (32% activity compared to 2,4,6-trichlorophenol) [Wieser 1997]; no activity with 3-chlorophenol, 2,3-dichlorophenol, 2,5-dichlorophenol, 3,5-dichlorophenol, 2,3,4-trichlorophenol, 2,3,5-trichlorophenol, 2,3,6-trichlorophenol, 2,3,5,6-tetrachlorophenol, pentachlorophenol, 2,4,5-trimethylphenol, and 2,4,6-trinitrophenol [Wieser 1997]
Cofactors in Cupriavidus sp. GP1: FAD (0.03 mM FAD leads to a 4-5fold activation of the DEAE-cellulose-purified enzyme. FAD cannot be replaced by flavin mononucleotide or riboflavin) [Wieser 1997]; NADH (the activity with NADH is about 20fold higher than with NADPH) [Wieser 1997]
Metals and ions in Cupriavidus sp. GP1: Co2+ (slight activation at 0.1 mM) [Wieser 1997]; Fe2+ (slight activation at 0.1 mM. The enzyme contains 0.2 mol of Fe per mol of the homotetrameric protein) [Wieser 1997]; Fe3+ (slight activation at 0.1 mM) [Wieser 1997]; Fe2+ (0.2 mM) and Mg2+ (0.8 mM) do not enhance activity of the purified enzyme. No influence on enzyme activity is observed for 1 mM Mg2+, Ca2+, and Co2+ [Wieser 1997]; Ni2+ (slight activation at 0.1 mM) [Wieser 1997]
Activators (+) in Cupriavidus sp. GP1: ATP (0.01 to 1 mM), ADP (0.01 to 0.1 mM), and coenzyme A (0.5 mM) do not enhance activity of the purified enzyme [Wieser 1997]
Inhibitors (-) in Cupriavidus sp. GP1: 2,4,6-Trichlorophenol (at 2,4,6-trichlorophenol concentrations higher than 0.1 mM, substrate inhibition which amounts to 43% at 0.2 mM 2,4,6-trichlorophenol and to 72% at 0.33 mM 2,4,6-trichlorophenol is observed) [Wieser 1997]; 4-hydroxymercuribenzoate (62% inhibition at 0.1 mM) [Wieser 1997]; Acriflavine (complete inhibition at 0.1 mM) [Wieser 1997]; Cu2+ (complete inhibition at 0.1 mM) [Wieser 1997]; Hg2+ (87% inhibition at 0.1 mM) [Wieser 1997]; not inhibited by menadione, metapyrone, EDTA, Tiron, 1,10-phenanthroline, KCN and sodium azide (1 mM each) [Wieser 1997]; N-ethylmaleimide (42% inhibition at 0.1 mM) [Wieser 1997]; Quinacrine (complete inhibition at 0.1 mM) [Wieser 1997]; Zn2+ (31% inhibition at 0.1 mM) [Wieser 1997]
Specific activity in Cupriavidus sp. GP1: 0.18 µmol/min/mg (crude extract, pH and temperature not specified in the publication) [Wieser 1997]; 6.87 µmol/min/mg (after 38.2fold purification, pH and temperature not specified in the publication) [Wieser 1997]
Subunits in Cupriavidus sp. GP1: homotetramer (4 * 60000, SDS-PAGE) [Wieser 1997]
Molecular weight in Cupriavidus sp. GP1: 240000 Da (gel filtration) [Wieser 1997]
pH optimum in Cupriavidus sp. GP1: 7 (optimum activity in 25 to 50 mM Tris-HCl buffer, pH 7.0) [Wieser 1997]
Temperature optimum in Cupriavidus sp. GP1: 35-40 °C [Wieser 1997]
Stability in Cupriavidus sp. GP1: dithiothreitol (0.5 mM), glycerol (10% (v/v)), sucrose (10% (w/v)), or bovine liver catalase (30 ng/ml), separately or in combinations, slightly enhance enzyme stability. No influence on stability is found for 10% (v/v) ethanol, isopropanol, or H2O2 (0.1 mM). FAD (0.03 mM) leads to a slight destabilization [Wieser 1997]
Storage in Cupriavidus sp. GP1: -20 C, the purified enzyme is stable for several months [Wieser 1997]; 25 C, purified enzyme, 8-15 h, complete loss of activity [Wieser 1997]; 4 C, purified enzyme, 2 to 3 days, complete loss of activity [Wieser 1997]
Purification in Cupriavidus sp. GP1: DEAE-cellulose column chromatography, DE52 cellulose anion-exchange chromatography, and Resource Q anion -exchange chromatography [Wieser 1997]
Natural substrates and products in Cupriavidus nantongensis: 2,4,6-trichlorophenol + FADH2 + O2 -> 2,6-dichloro-1,4-benzoquinone + Cl- + FAD + H2O [Fang 2020]; 2,6-dichlorohydroquinone + FADH2 + O2 -> 2-chloro-6-hydroxy-1,4-benzoquinone + Cl- + FAD + H2O [Fang 2020]
Substrates and products in Cupriavidus nantongensis: 2,3,4,5-tetrachlorophenol + FADH2 + O2 -> ? (73% activity compared to 2,4-dichlorophenol) [Fang 2020]; 2,3,4,6-tetrachlorophenol + FADH2 + O2 -> ? (80% activity compared to 2,4-dichlorophenol) [Fang 2020]; 2,3-dichlorophenol + FADH2 + O2 -> 2,3-dichlorohydroquinone + FAD + H2O [Fang 2020]; 2,4,5-trichlorophenol + FADH2 + O2 -> ? (87% activity compared to 2,4-dichlorophenol) [Fang 2020]; 2,4,6-trichlorophenol + FADH2 + O2 -> ? (94% activity compared to 2,4-dichlorophenol) [Fang 2020]; 2,4-dichlorophenol + FADH2 + O2 -> 2-chlorobenzoquinone + Cl- + FAD + H2O (100% activity, 96.73% degradation in 24 h) [Fang 2020]; 2,5-dichlorophenol + FADH2 + O2 -> 2,5-dichlorohydroquinone + FAD + H2O [Fang 2020]; 2,6-dichlorophenol + FADH2 + O2 -> 2,6-dichlorohydroquinone + FAD + H2O [Fang 2020]; 2-bromo-4-chlorophenol + FADH2 + O2 -> 2-bromobenzoquinone + Cl- + FAD + H2O (87.31% degradation in 24 h) [Fang 2020]; 2-chloro-4-bromophenol + FADH2 + O2 -> 2-chlorobenzoquinone + Br- + FAD + H2O (74.48% degradation in 24 h) [Fang 2020]; 2-chloro-4-nitrophenol + FADH2 + O2 -> 2-chlorobenzoquinone + NO2- + FAD + H2O (98.37% degradation in 24 h) [Fang 2020]; 3,4-dichlorophenol + FADH2 + O2 -> 3-chlorobenzoquinone + Cl- + FAD + H2O [Fang 2020]; 3,5-dichlorophenol + FADH2 + O2 -> 3,5-dichlorohydroquinone + FAD + H2O [Fang 2020]; no activity with 2-chloro-4-methylphenol and 2-chlorohydroquinone [Fang 2020]
Cofactors in Cupriavidus nantongensis: FADH2 [Fang 2020]; NADH [Fang 2020]
Function in Cupriavidus nantongensis: metabolism (the enzyme has dual dehalogenation and denitration functions) [Fang 2020]
Subunits in Cupriavidus nantongensis: homotetramer [Fang 2020]
Cloning in Cupriavidus nantongensis: enzyme fused to maltose-binding protein, expressed in Escherichia coli BL21(DE3) cells [Fang 2020]
Purification in Cupriavidus nantongensis: amylose resin column chromatography and Ni-NTA column chromatography [Fang 2020]
Natural substrates and products in Cupriavidus necator: 2,4,6-trichlorophenol + FADH2 + O2 -> 2,6-dichloro-1,4-benzoquinone + Cl- + FAD + H2O [Matus 2003, Hayes 2012, Louie 2002, Xun 2004]; 2,6-dichlorohydroquinone + FADH2 + O2 -> 2-chloro-6-hydroxy-1,4-benzoquinone + Cl- + FAD + H2O [Matus 2003, Hayes 2012, Louie 2002, Xun 2004]
Substrates and products in Cupriavidus necator: no activity with riboflavin and flavin mononucleotide instead of FADH2 [Louie 2002]; 2,6-dichlorophenol + FADH2 + O2 -> 2,6-dichlorohydroquinone + FAD + H2O [Xun 2004]
Cofactors in Cupriavidus necator: FADH2 [Matus 2003, Hayes 2012, Louie 2002, Xun 2004]; NADH [Xun 2004]
Specific activity in Cupriavidus necator: 0.0035 µmol/min/mg (with 2,6-dichlorohydroquinone as substrate, at pH 7.0 and 33°C) [Louie 2002]; 0.327 µmol/min/mg (with 2,4,6-trichlorophenol as substrate, at pH 7.0 and 33°C) [Louie 2002]
Subunits in Cupriavidus necator: monomer (1 * 60000, SDS-PAGE) [Louie 2002]; monomer (1 * 60792, calculated from amino acid sequence) [Louie 2002]
Temperature optimum in Cupriavidus necator: 33 °C [Louie 2002]
Temperature range in Cupriavidus necator: 22-45 °C (66, 88, 85, 86, and 42% of the optimal activity is retained at 22, 27, 30, 37, and 45°C, respectively) [Louie 2002]
Crystal structure in Cupriavidus necator: hanging drop vapor diffusion method, using 20% (w/v) polyethylene glycol 3350 (pH 7.4) with 0.2 M potassium sodium tartrate tetrahydrate [Hayes 2012]
Cloning in Cupriavidus necator: expressed in Escherichia coli BL21(DE3) cells [Hayes 2012, Louie 2002]
Purification in Cupriavidus necator: Ni-NTA column chromatography and Mono Q column chromatography [Hayes 2012]; ammonium sulfate precipitation, Ni-NTA column chromatography, and phenyl agarose column chromatography [Louie 2002]
Natural substrates and products in Cupriavidus necator JMP134: 2,4,6-trichlorophenol + FADH2 + O2 -> 2,6-dichloro-1,4-benzoquinone + Cl- + FAD + H2O [Hayes 2012, Louie 2002, Xun 2004]; 2,6-dichlorohydroquinone + FADH2 + O2 -> 2-chloro-6-hydroxy-1,4-benzoquinone + Cl- + FAD + H2O [Hayes 2012, Louie 2002, Xun 2004]
Substrates and products in Cupriavidus necator JMP134: no activity with riboflavin and flavin mononucleotide instead of FADH2 [Louie 2002]; 2,6-dichlorophenol + FADH2 + O2 -> 2,6-dichlorohydroquinone + FAD + H2O [Xun 2004]
Natural substrates and products in Cupriavidus sp. GP1 ATCC 49806 / Cupriavidus sp. GP1 DSM 6428: 2,4,6-trichlorophenol + FADH2 + O2 -> 2,6-dichloro-1,4-benzoquinone + Cl- + FAD + H2O [Wieser 1997]; 2,6-dichlorohydroquinone + FADH2 + O2 -> 2-chloro-6-hydroxy-1,4-benzoquinone + Cl- + FAD + H2O [Wieser 1997]
Substrates and products in Cupriavidus sp. GP1 ATCC 49806 / Cupriavidus sp. GP1 DSM 6428: 2,3,4,5-tetrachlorophenol + FADH2 + O2 -> ? (33% activity compared to 2,4,6-trichlorophenol) [Wieser 1997]; 2,4,6-trichlorophenol + FADH2 + O2 -> 2,6-dichloro-1,4-benzoquinone + Cl- + FAD + H2O (highest conversion rate) [Wieser 1997]; no activity with 3-chlorophenol, 2,3-dichlorophenol, 2,5-dichlorophenol, 3,5-dichlorophenol, 2,3,4-trichlorophenol, 2,3,5-trichlorophenol, 2,3,6-trichlorophenol, 2,3,5,6-tetrachlorophenol, pentachlorophenol, 2,4,5-trimethylphenol, and 2,4,6-trinitrophenol [Wieser 1997]
Natural substrates and products in Cupriavidus nantongensis X1T: 2,4,6-trichlorophenol + FADH2 + O2 -> 2,6-dichloro-1,4-benzoquinone + Cl- + FAD + H2O [Fang 2020]; 2,6-dichlorohydroquinone + FADH2 + O2 -> 2-chloro-6-hydroxy-1,4-benzoquinone + Cl- + FAD + H2O [Fang 2020]
Substrates and products in Cupriavidus nantongensis X1T: 2,3,4,5-tetrachlorophenol + FADH2 + O2 -> ? (73% activity compared to 2,4-dichlorophenol) [Fang 2020]; no activity with 2-chloro-4-methylphenol and 2-chlorohydroquinone [Fang 2020]

Natural substrates and products in Cupriavidus nantongensis X1: 2,4,6-trichlorophenol + FADH2 + O2 -> 2,6-dichloro-1,4-benzoquinone + Cl- + FAD + H2O [Fang 2020]; 2,6-dichlorohydroquinone + FADH2 + O2 -> 2-chloro-6-hydroxy-1,4-benzoquinone + Cl- + FAD + H2O [Fang 2020]
Substrates and products in Cupriavidus nantongensis X1: 2,3,4,5-tetrachlorophenol + FADH2 + O2 -> ? (73% activity compared to 2,4-dichlorophenol) [Fang 2020]; no activity with 2-chloro-4-methylphenol and 2-chlorohydroquinone [Fang 2020]
Natural substrates and products in Cupriavidus necator JMP134(pJP4): 2,4,6-trichlorophenol + FADH2 + O2 -> 2,6-dichloro-1,4-benzoquinone + Cl- + FAD + H2O [Matus 2003]; 2,6-dichlorohydroquinone + FADH2 + O2 -> 2-chloro-6-hydroxy-1,4-benzoquinone + Cl- + FAD + H2O [Matus 2003]

Enzyme: EC 1.14.14.173: 2,4,6-trichlorophenol monooxygenase.
Synonyms: 2,4,6-TCP 4-monooxygenase, 2,4,6-TCP monooxygenase, 2,4,6-trichlorophenol 4-monooxygenase, 2,4,6-trichlorophenol-4-monooxygenase, TCP-4-monooxygenase, tcpA
KEGG pathways: Chlorocyclohexane and chlorobenzene degradation; Microbial metabolism in diverse environments
MetaCyc pathways: 2,4,6-trichlorophenol degradation
Protein in Cupriavidus sp. GP1: studied in [Wieser 1997]
Names used in Cupriavidus sp. GP1: 2,4,6-trichlorophenol-4-monooxygenase [Wieser 1997]; TCP-4-monooxygenase [Wieser 1997]
Protein in Cupriavidus nantongensis: studied in [Fang 2020]
Names used in Cupriavidus nantongensis: tcpA [Fang 2020]
Protein in Cupriavidus necator: studied in [Matus 2003, Xun 2004]; tcpA (Q8KTD8) [Hayes 2012, Louie 2002]
Names used in Cupriavidus necator: 2,4,6-TCP monooxygenase [Matus 2003]; tcpA [Matus 2003, Hayes 2012, Louie 2002, Xun 2004]; 2,4,6-TCP 4-monooxygenase [Hayes 2012, Xun 2004]; 2,4,6-trichlorophenol 4-monooxygenase [Xun 2004]
Protein in Cupriavidus necator JMP134: tcpA (Q8KTD8) [Hayes 2012, Louie 2002]; studied in [Xun 2004]
Protein in Cupriavidus sp. GP1 ATCC 49806 / Cupriavidus sp. GP1 DSM 6428: studied in [Wieser 1997]
Protein in Cupriavidus nantongensis X1T: studied in [Fang 2020]
Protein in Cupriavidus necator JMP134(pJP4): studied in [Matus 2003]

References:
[Matus 2003] Matus, V.; Sanchez, M.A.; Martinez, M.; Gonzalez, B. Efficient degradation of 2,4,6-trichlorophenol requires a set of catabolic genes related to tcp genes from Ralstonia eutropha JMP134(pJP4) (2003), Appl. Environ. Microbiol., 69, 7108-7115 .
[Hayes 2012] Hayes, R.P.; Webb, B.N.; Subramanian, A.K.; Nissen, M.; Popchock, A.; Xun, L.; Kang, C. Structural and catalytic differences between two FADH2-dependent monooxygenases 2,4,5-TCP 4-monooxygenase (TftD) from Burkholderia cepacia AC1100 and 2,4,6-TCP 4-monooxygenase (TcpA) from Cupriavidus necator JMP134 (2012), Int. J. Mol. Sci., 13, 9769-9784 .
[Wieser 1997] Wieser, M.; Wagner, B.; Eberspaecher, J.; Lingens, F. Purification and characterization of 2,4,6-trichlorophenol-4-monooxygenase, a dehalogenating enzyme from Azotobacter sp. strain GP1 (1997), J. Bacteriol., 179, 202-208 .
[Louie 2002] Louie, T.M.; Webster, C.M.; Xun, L. Genetic and biochemical characterization of a 2,4,6-trichlorophenol degradation pathway in Ralstonia eutropha JMP134 (2002), J. Bacteriol., 184, 3492-3500 .
[Xun 2004] Xun, L.; Webster, C.M. A monooxygenase catalyzes sequential dechlorinations of 2,4,6-trichlorophenol by oxidative and hydrolytic reactions (2004), J. Biol. Chem., 279, 6696-6700 .
[Fang 2020] Fang, L.; Qin, H.; Shi, T.; Wu, X.; Li, Q.; Hua, R. Ortho and para oxydehalogenation of dihalophenols catalyzed by the monooxygenase TcpA and NAD(P)H FAD reductase Fre (2020), J. Hazard. Mater., 388, 121787 .